Reactive Nitrogen Species
Mus musculus, Comparative Toxicogenomics Database, MeSH D026361

Interactions in context:
- APP protein modified form results in increased abundance of Reactive Nitrogen Species (PMID 29545167)
- vitexin inhibits the reaction [APP protein modified form results in increased abundance of Reactive Nitrogen Species] (PMID 29545167)
- [NOS2 protein results in increased chemical synthesis of Reactive Nitrogen Species] which affects the susceptibility to 2-chloroethyl ethyl sulfide (PMID 22446026)
- SFTPA1 protein affects the abundance of Reactive Nitrogen Species (PMID 15385504)

Effects on cell and tissue processes:
- [linsidomine results in increased abundance of Reactive Nitrogen Species] which results in increased peptidyl-tyrosine modification, in RAW 264.7 Cells (PMID 29175419)
- [Peroxynitrous Acid results in increased abundance of Reactive Nitrogen Species] which results in increased peptidyl-tyrosine modification, in RAW 264.7 Cells (PMID 29175419)
- [bisphenol A affects reactive nitrogen species metabolic process] which results in increased abundance of Reactive Nitrogen Species, in Plasma (PMID 33485121)
- [bisphenol A affects reactive nitrogen species metabolic process] which results in increased abundance of Reactive Nitrogen Species, in Colon (PMID 33485121)
- [Cisplatin results in increased reactive nitrogen species metabolic process] which results in increased abundance of Reactive Nitrogen Species, in Organ of Corti, Epithelial Cells, Cell Line (PMID 26193055)
- [Dust results in increased reactive nitrogen species metabolic process] which results in increased abundance of Reactive Nitrogen Species, in Microglia, Cell Line (PMID 30859215)
- erdosteine inhibits the reaction [[Cisplatin results in increased reactive nitrogen species metabolic process] which results in increased abundance of Reactive Nitrogen Species], in Organ of Corti, Epithelial Cells, Cell Line (PMID 26193055)
- HMGB1 affects the reaction [[Dust results in increased reactive nitrogen species metabolic process] which results in increased abundance of Reactive Nitrogen Species], in Microglia, Cell Line (PMID 30859215)
